SH2D3C (SH2 domain containing 3C)
Signalling relations curated in SPIKE. Organism: Homo sapiens.

- Upstream: SRC activates (+) SH2D3C by phosphorylation [Dail 2004, PMID 15272013]
- Interacts with: SNCAIP (IP) [PMID 16169070]; PTK2B [PMID 12486027]; EFS (IP) [PMID 16189514]